Organism: Homo sapiens
Location: Membrane; Multi-pass membrane protein
General function: Involved in calcium-activated potassium channel activity
Specific function: Regulatory subunit of the calcium activated potassium KCNMA1 (maxiK) channel. Modulates the calcium sensitivity and gating kinetics of KCNMA1, thereby contributing to KCNMA1 channel diversity. Decreases the gating kinetics and calcium sensitivity of the KCNMA1 channel, but with fast deactivation kinetics. May decrease KCNMA1 channel openings at low calcium concentrations but increases channel openings at high calcium concentrations. Makes KCNMA1 channel resistant to 100 nM charybdotoxin (CTX) toxin concentrations
Domains: CaKB (PF03185)

## Associated metabolites
Calcium; Miconazole (PMID 8760033, 1376313)

## Gene Ontology
Component: cell part; membrane
Function: calcium-activated potassium channel activity; calcium activated cation channel activity; cation channel activity; ion channel activity; ion transmembrane transporter activity; substrate-specific transmembrane transporter activity; transmembrane transporter activity; transporter activity
Process: cation transport; ion transport; transport; monovalent inorganic cation transport; potassium ion transport; establishment of localization

## References
PMID 15489334, PMID 10692449, PMID 10792058, PMID 12136044, PMID 10828459, PMID 10804197, PMID 11790768, PMID 12223479

Protein: Calcium-activated potassium channel subunit beta-4 (gene KCNMB4, UniProt Q86W47, HMDBP07756, locus 12q); also called BK channel subunit beta-4, BKbeta4, Calcium-activated potassium channel, subfamily M subunit beta-4, Charybdotoxin receptor subunit beta-4, Hbeta4, K(VCA)beta-4, Maxi K channel subunit beta-4, Slo-beta-4